Olfr1136 (MGI:MGI:3030970)
GO-CAM causal activity model. Organism: Mus musculus.

Annotated activities:
- Or5w13 acts causally upstream of or within sensory perception of smell [sequence alignment: PMID 14611657]
- Or5w13 acts causally upstream of or within G protein-coupled receptor signaling pathway [sequence alignment: PMID 14611657]
- Or5w13 has olfactory receptor activity [sequence alignment: PMID 14611657]
Other statements:
- Or5w13 (located in membrane) [sequence alignment: PMID 14611657]